Haplodimerine
KEGG compound C10691

## Properties
Formula: C28H26N2O6
Exact mass: 486.1791
Mol weight: 486.5158

## Classification
Phytochemical compounds > Alkaloids > Alkaloids derived from tryptophan and anthranilic acid > Quinoline alkaloids

## Cross-references
CAS: 120931-43-3
PubChem: 12874
ChEBI: 5617
KNApSAcK: C00002170
3DMET: B04065
NIKKAJI: J2.774.658F
